Pathway figure: Process of hexosamine biosynthetic pathway (HBP) and protein O-GlcNAcylation
Paper: Insights into O-GlcNAcylation and programmed cell death in cancer. Xiaohan Yan, et al. Front Cell Dev Biol. 2025;13(NA). PMC12497727, F1

Caption: The process of hexosamine biosynthetic pathway (HBP) and protein O-GlcNAcylation. UDP-GlcNAc synthesis requires the incorporation of glucose, glutamine, acetyl-CoA and UTP. O-GlcNAc on proteins is cycled between the addition of OGT and the removal of OGA. Gluc-6-P: glucose-6-phosphatase; Fruc-6-P: fructose-6-phosphate; GlcN-6-P: glucosamine-6-phosphate; GlcNAc-6-P: N-acetylglucosamine-6-phosphate; GlcNAc-1-P: N-acetylglucosamine-1-phosphate
